JNK cascade ( PDGF signaling pathway )

Organism: Homo sapiens
Source: INOH (Pathway Commons 12) MI0036234; GO: JNK cascade (GO:0007254)

PMID: 9135144, 9694801, 18668205, 17303404, 18037132

Steps in order:

Step 1: Phosphorylation reaction
Inputs: MKK4
Outputs: MKK4_p {phosphorylated}
Compartment: cytosol
Catalyst: MEKK1_p {phosphorylated}
Where:
  MKK4: any of MAP2K4
  MKK4_p: any of MAP2K4
  MEKK1_p: any of MAP3K1
PMID: 9135144, 9694801, 18668205, 17496909, 18037132
Leads to: step 2

Step 2: Phosphorylation reaction
Inputs: JNK1
Outputs: JNK1_p {phosphorylated}
Compartment: cytosol
Catalyst: MKK4_p {phosphorylated}
Where:
  JNK1: any of MAPK8
  JNK1_p: any of MAPK8
PMID: 9694801, 18668205, 17496909, 9135144, 18037132
Leads to: step 3

Step 3: Translocation
Inputs: JNK1_p {phosphorylated} [cytosol]
Outputs: JNK1_p {phosphorylated} [nucleus]
PMID: 18668205, 9694801, 9135144
Leads to: step 4

Step 4: Phosphorylation reaction
Inputs: c-JUN
Outputs: c-JUN_p {phosphorylated at 73, phosphorylated at 63}
Compartment: nucleus
Catalyst: JNK1_p {phosphorylated}, JUN phosphorylation
Where:
  c-JUN: any of JUN
  c-JUN_p: any of JUN
PMID: 9694801, 18668205, 17496909, 9135144

Genes (4): JUN, MAP2K4, MAP3K1, MAPK8